Pathway figure: Tax activation of canonical and noncanonical NFKB signaling
Paper: Mechanisms of Oncogenesis by HTLV-1 Tax. Suchitra Mohanty, et al. Pathogens. 2020 Jul;9(7):543. PMC7399876, F1
Possible Homo sapiens genes, matched automatically to the figure's text: CADM1, TRAF6, RNF8, TAX1BP1, TAB2, TAB1, CYLD, USP10, PDLIM2

Caption: Tax activation of canonical and noncanonical NF-κB signaling. Tax interacts with ring finger protein 8 (RNF8) and linear ubiquitin assembly complex (LUBAC) to recruit K63-linked polyubiquitin chains and linear ubiquitin chains, respectively, to induce IκB kinase (IKK) activation. Tax also interacts with IκBα and p105 to disrupt NF-κB/IκB complexes with subsequent phosphorylation and proteasomal degradation of IκBα and processing to p50, respectively. Tax interacts with and promotes the nuclear translocation of active NF-κB dimers to enhance DNA binding and transcriptional activity. Tax also activates noncanonical NF-κB signaling through interaction with IκB kinase α (IKKα) and NF-κB essential modulator (NEMO) to induce the proteasomal processing of p100 to active p52 and trigger its nuclear translocation along with RelB to activate NF-κB target genes. Tax also interacts with TAX1BP1 to disrupt the Itch, RNF11, NRP and A20 complex to potentiate and sustain NF-κB activation. Cell adhesion molecule 1 (CADM1) interaction with Tax also facilitates Ubc13-mediated K63-linked polyubiquitination of Tax and NF-κB activation. Tax interacts with HSP90 for protection against proteasomal degradation mediated by PDLIM2-triggered K48-linked polyubiquitination in the nuclear matrix. Tax is also monoubiquitinated upon genotoxic stress to trigger its nuclear export in a CRM-1-dependent manner. SUMOylation of Tax is mediated by Ubc9 and SUMOylated Tax is found in nuclear bodies. Acetylated Tax also interacts with p300 in the nucleus. Tax interacts with TRAF6 to stabilize MCL-1 through K63-linked polyubiquitination in mitochondria, and its interaction with USP10 leads to increased reactive oxygen species (ROS) production to inhibit apoptosis. Tax also interacts with CREB-activating transcription factor family protein (CREB/ATF) and recruits CBP/300 to the long terminal repeat (LTR) for trans-activation of the viral promoter. The NF-κB canonical pathway is indicated by solid black lines with arrows. The noncanonical NF-κB pathway is indicated by solid red lines with arrows.
